GPA1, guanine nucleotide-binding protein subunit alpha (Saccharomyces cerevisiae S288c)
============================================================

Lipid-related gene in the LIPID MAPS Proteome Database (LMP007411). Gene ID 856394. UniProt P08539.

Synonyms: CDC70; DAC1; SCG1
Enzyme Regulation: Alternates between an inactive form bound to GDP and an active form bound to GTP. Activated by the G protein coupled receptors (GPCRs) STE2 and STE3, which serve as guanine nucleotide-exchange factors (GEFs), and inactivated by SST2, probably acting as a GTPase-activating protein (GAP). {ECO:0000269 PubMed:16467474}.
Function: Alpha subunit of the heterotrimeric guanine nucleotide- binding protein (G protein) that mediates mating pheromone signal transduction. Binding of alpha-factor or a-factor to its cognate transmembrane receptor STE2 and STE3, respectively, allows the receptor to serve as a guanine nucleotide exchange factor (GEF) on GPA1. The exchange of GDP for GTP on the G protein alpha subunit alters its interaction with the G protein beta subunit STE4, leading to dissociation of the G protein beta-gamma dimer STE4- STE18. The dissociated subunits activate downstream effectors to activate the mating response pathway and induce changes necessary to produce mating-competent cells. STE4-STE18 activate the downstream pheromone signaling MAP kinase cascade leading to expression of mating-specific genes, inducing cell cycle arrest in G1, promoting polarized cell growth to form mating projections (shmoos), and establishing the changes in plasma membrane, cell wall and nuclear envelope to permit cell-cell fusion (plasmogamy) and fusion of the two haploid nuclei (karyogamy). GPA1 transmits a signal that requires direct binding to the effector enzyme PI3K located at the endosome, promoting increased PI3 production. The intrinsic GTPase activity of GPA1 determines the duration of signaling, and is dramatically accelerated by the RGS protein SST2. In unstimulated cells, GDP-bound GPA1 sequesters the G protein beta-gamma subunit STE4-STE18, preventing it from activating the downstream effectors. Also down-regulates the signal by inhibiting the pheromone-induced accumulation of FUS3 in the nucleus. {ECO:0000269 PubMed:10356642, ECO:0000269 PubMed:12029138, ECO:0000269 PubMed:12556475, ECO:0000269 PubMed:12960402, ECO:0000269 PubMed:14536090, ECO:0000269 PubMed:15519996, ECO:0000269 PubMed:16839886, ECO:0000269 PubMed:1900495, ECO:0000269 PubMed:2105453, ECO:0000269 PubMed:2107073, ECO:0000269 PubMed:2117698, ECO:0000269 PubMed:2161538, ECO:0000269 PubMed:2494429, ECO:0000269 PubMed:2548076, ECO:0000269 PubMed:2644047, ECO:0000269 PubMed:3113738, ECO:0000269 PubMed:3136318, ECO:0000269 PubMed:8231812, ECO:0000269 PubMed:8887662, ECO:0000269 PubMed:9537998}.
Ptm: Monoubiquitination targets the protein for degradation to the vacuole, and polyubiquitination tags the protein for degradation by the proteasome. This may be an additional signaling regulation mechanism. {ECO:0000269 PubMed:11955054}.
Ptm: N-myristoylation by NMT1 is pheromone-stimulated and required for palmitoylation of Cys-3. This lipid modification anchors the protein to membranes. Depalmitoylated by YLR118C/APT1. {ECO:0000269 PubMed:10712512, ECO:0000269 PubMed:1936988, ECO:0000269 PubMed:8415763, ECO:0000269 PubMed:8702760, ECO:0000269 PubMed:8942643}.
Similarity: Belongs to the G-alpha family. G(q) subfamily. {ECO:0000305}.
Subcellular Location: Cell membrane; Lipid-anchor; Cytoplasmic side. Endosome membrane; Lipid-anchor; Cytoplasmic side. Note=Localizes predominantly to the plasma membrane in its inactive, GDP-bound form, and is directed to endosomes once in its active, GTP-bound form. Concentrates at the tip of the mating projections.
Subunit: G proteins are composed of 3 units; alpha, beta and gamma. The alpha chain contains the guanine nucleotide binding site. In its GDP-bound form, binds to the G protein beta-gamma dimer STE4-STE18. Directly interacts with the beta subunit STE4. Probably forms preactivation complexes with unligated receptors STE2 and STE3. Interacts with FUS3. Pheromone-induced activation of GPA1 increases its association with FUS3. Interacts with SCP160. SCP160 binds specifically to the GTP-bound form of GPA1. Interacts with the phoshpatidylinositol 3-kinase (PI3K) subunits VPS15 and VPS34 at the endosome. The GTP-bound form of GPA1 binds directly and selectively to the catalytic subunit VPS34, while the GDP-bound form binds to VPS15, which appears to function as an alternative G protein beta subunit for GPA1. Interacts with regulators of G protein signaling (RGS) proteins MDM1, RAX1, RGS2 and SST2, but SST2 alone binds preferentially to the transition state conformation of GPA1, indicating that it acts as a GAP for this G protein. {ECO:0000269 PubMed:12029138, ECO:0000269 PubMed:14536090, ECO:0000269 PubMed:16467474, ECO:0000269 PubMed:16839886, ECO:0000269 PubMed:8417317, ECO:0000269 PubMed:8756677, ECO:0000269 PubMed:9537998}.
KEGG pathways: MAPK signaling pathway - yeast
Reactome pathways: Inactivation, recovery and regulation of the phototransduction cascade; The phototransduction cascade
GO function: GTPase activity (IDA); GTP binding (IEA); metal ion binding (IEA); signal transducer activity (IEA)
GO process: adaptation of signaling pathway by response to pheromone involved in conjugation with cellular fusion (IMP); adenylate cyclase-activating G-protein coupled receptor signaling pathway (IEA); heterotrimeric G-protein complex cycle (IMP); inositol lipid-mediated signaling (IMP); karyogamy involved in conjugation with cellular fusion (IMP); nuclear migration involved in conjugation with cellular fusion (IMP); pheromone-dependent signal transduction involved in conjugation with cellular fusion (IMP); regulation of MAPK export from nucleus (IMP)
GO component: endosome (IDA); heterotrimeric G-protein complex (IDA); plasma membrane (IDA)
Domains: Fungal G-protein, alpha subunit; G protein alpha subunit, helical insertion; Guanine nucleotide binding protein (G-protein), alpha subunit; P-loop containing nucleoside triphosphate hydrolase